Blood clotting cascade
Gallus gallus pathway, WikiPathways WP775
This pathway was inferred from Homo sapiens pathway WP272(r30179)] with a 73% conversion rate.
Classified as: coagulation cascade pathway

Coagulation is a complex process by which blood forms clots. It is an important part of hemostasis (the cessation of blood loss from a damaged vessel), wherein a damaged blood vessel wall is covered by a platelet and fibrin-containing clot to stop bleeding and begin repair of the damaged vessel. Disorders of coagulation can lead to an increased risk of bleeding (hemorrhage) or clotting (thrombosis).

Source: Wikipedia

Interactions (the order is not curated; it follows the arrows of the diagram):
1. F12 leads to Factor XIIa
2. VWF leads to (F8A1, F8)
3. (F8A1, F8) leads to Factor VIIIa
4. F11 (KLKB1) leads to Factor XIa (promoted by Factor XIIa)
5. F5 leads to Factor Va
6. Factor Va leads to Prothrombinase Complex
7. F9 leads to Factor IXa (promoted by Factor XIa)
8. F10 leads to Factor Xa (promoted by Factor VIIIa, Factor VIIa, Factor IXa)
9. Factor Xa leads to Prothrombinase Complex
10. Tissue Injury leads to Tissue Factor
11. F13B leads to Factor XIIIa
12. Factor XIIIa leads to Fibrin Polymer
13. Fibrin Polymer leads to Fibrin
14. Fibrin leads to Fibrin Split Products (promoted by Plasmin)
15. F7 leads to Factor VIIa (promoted by Tissue Factor)
16. F2 leads to Thrombin (promoted by Prothrombinase Complex)
17. (FGG, FGB, FGA) leads to Fibrin Monomer (promoted by Thrombin)
18. Fibrin Monomer leads to Fibrin Polymer
19. PLAU leads to PLG
20. PLG leads to Plasmin
21. SERPINF2 (SERPINF1) leads to Plasmin
22. (SERPINB2, SERPINE1) leads to PLAT
23. PLAT leads to PLG

Genes and proteins (18): F10, F2, F12, FGG, PLG, F9, PLAU, FGB, VWF, F5, F13B, KLKB1, SERPINF1, PLAT, SERPINB2, F8, F7, FGA

Metabolites: Fibrin

Diagram labels: Intrinsic Pathway; Extrinsic Pathway; Thrombolysis
References:
- Luchtman-Jones L et al. (1995) The current status of coagulation. Ann Med. PMID 7741998